thiosulfate sulfurtransferase (eukaryotic) (EC 2.8.1.1): catalytic mechanism

Thiosulfate sulfurtransferase (rhodanese) is an ubiquitous enzyme that in vitro catalyses the transfer of a sulfur atom from suitable donors to nucleophilic acceptors by way of a double displacement mechanism. During the catalytic process the enzyme cycles between a sulfur-free and a persulfide-containing form, via formation of a persulfide linkage to a catalytic Cys residue.
Reference protein: Thiosulfate sulfurtransferase, TST (P00586) of Bos taurus (Bovine)
Reaction: hydrogen cyanide (CHEBI:18407) + trioxidosulfanidosulfate(1-) (CHEBI:33542) => sulfite (CHEBI:17359) + 2 hydron (CHEBI:15378) + thiocyanate (CHEBI:18022)

Mechanism proposal 1 (rating 3 of 3): Cys247, held in its thiolate form by the positively charged electrostatic field of the active site, attacks the thiosulfate substrate in a nucleophilic substitution reaction. The resulting persulfate bond is well stabilised by the active site eletrostatic field. Cyanate then binds and attacks the sulfonates cysteine residue (in a double displacement mechanism), resulting in the thiocyanate substrate and the regeneration of Cys247.
Step 1. The thiolate of Cys247 attacks the thiosulfate substrate in a nucleophilic substitution, resulting in the formation of the sulfite product an a sulfonated cysteine residue.
Step 2. The cyanate substrate attacks the sulfonated Cys247 in a nucleophilic substitution, resulting in the thiocyanate product and the regeneration of Cys247.
Chemical components: enzyme-substrate complex cleavage, enzyme-substrate complex formation, native state of enzyme regenerated, bimolecular nucleophilic substitution
References: The crystal structure of a sulfurtransferase from Azotobacter vinelandii highlights the evolutionary relationship between the rhodanese and phosphatase enzyme families (PMID:10788330); Structural studies of RNA-dependent RNA polymerases. (PMID:to delete); Active site structural features for chemically modified forms of rhodanese. (PMID:8702871); The sulfurtransferase activity and structure of rhodanese are affected by site-directed replacement of Arg-186 or Lys-249. (PMID:8132546); doi:10.1074/jbc.274.20.13938

Catalytic residues:
- Gly251 (Gly250 in PDB 1rhs chain A, CATH 3.40.250.10), main-N: electrostatic stabiliser, hydrogen bond donor
- Val252 (Val251 in PDB 1rhs chain A, CATH 3.40.250.10), main-N: electrostatic stabiliser, hydrogen bond donor
- Thr253 (Thr252 in PDB 1rhs chain A, CATH 3.40.250.10), main-N: electrostatic stabiliser, hydrogen bond donor
- Lys250 (Lys249 in PDB 1rhs chain A, CATH 3.40.250.10): electrostatic stabiliser
- Ser275 (Ser274 in PDB 1rhs chain A, CATH 3.40.250.10), main-N: electrostatic stabiliser
- Arg187 (Arg186 in PDB 1rhs chain A, CATH 3.40.250.10): electrostatic stabiliser, hydrogen bond donor
- Arg249 (Arg248 in PDB 1rhs chain A, CATH 3.40.250.10), main-N: electrostatic stabiliser, hydrogen bond donor
- Cys248 (Cys247 in PDB 1rhs chain A, CATH 3.40.250.10): nucleofuge, nucleophile
